EC 1.1.3.7: aryl-alcohol oxidase (BRENDA) (part 3 of 5)
Reaction: an aromatic primary alcohol + O2 = an aromatic aldehyde + H2O2

Hernandez-Ortega, A.; Borrelli, K.; Ferreira, P.; Medina, M.; Martinez, A.T.; Guallar, V. Substrate diffusion and oxidation in GMC oxidoreductases: an experimental and computational study on fungal aryl-alcohol oxidase (2011), Biochem. J., 436, 341-350.
Organisms: Pleurotus eryngii
Protein: aao (O94219) (gene aao)
Reaction and mechanism: an aromatic primary alcohol + O2 = an aromatic aldehyde + H2O2 (modeling protein-ligand recognition mechanisms, substrate diffusion into the AAO active site, two conserved histidine residues, His502 and His546, are involved in catalysis, structure-function analysis, overview)
Natural substrates and products: 4-methoxybenzyl alcohol + O2 -> 4-methoxybenzaldehyde + H2O2 (i.e. 4-anisyl alcohol)
Cofactors: FAD (binding structure, overview)
KM: Michaelis-Menten steady-state and transient-state kinetics of wild-type and mutant enzymes, overview; 0.048 mM for 4-methoxybenzyl alcohol (pH 60, 25°C, wild-type enzyme); 0.31 mM for 4-methoxybenzyl alcohol (pH 60, 25°C, mutant H546A); 1.16 mM for 4-methoxybenzyl alcohol (pH 60, 25°C, mutant H546S); 1.289 mM for 4-methoxybenzyl alcohol (pH 60, 25°C, mutant H502S); 3.82 mM for 4-methoxybenzyl alcohol (pH 60, 25°C, mutant H502A)
kcat: 0.069 s-1 for 4-methoxybenzyl alcohol (pH 60, 25°C, mutant H502S); 0.072 s-1 for 4-methoxybenzyl alcohol (pH 60, 25°C, mutant H502A); 3.5 s-1 for 4-methoxybenzyl alcohol (pH 60, 25°C, mutant H546A); 17 s-1 for 4-methoxybenzyl alcohol (pH 60, 25°C, mutant H546S); 208 s-1 for 4-methoxybenzyl alcohol (pH 60, 25°C, wild-type enzyme)
kcat/KM: 0.019 mM-1 s-1 for 4-methoxybenzyl alcohol (pH 60, 25°C, mutant H502S); 0.054 mM-1 s-1 for 4-methoxybenzyl alcohol (pH 60, 25°C, mutant H502A); 3 mM-1 s-1 for 4-methoxybenzyl alcohol (pH 60, 25°C, mutant H546S); 53 mM-1 s-1 for 4-methoxybenzyl alcohol (pH 60, 25°C, mutant H546A); 4330 mM-1 s-1 for 4-methoxybenzyl alcohol (pH 60, 25°C, wild-type enzyme)
Function: evolution (the enzyme belongs to the glucose methanol choline oxidase superfamily, structure-function analysis by mixed quantum mechanics/molecular mechanics studies, overview); mixed quantum mechanics/molecular mechanics studies and molecular dynamics, overview
Localisation: extracellular
Variants: H502A (site-directed mutagenesis, the mutant shows over 1800fold decreased both catalytic and transient-state reduction constants for 4-methoxybenzyl alcohol, as well as a strong decrease in the alcohol affinity, compared to the wild-type enzyme); H502S (site-directed mutagenesis, the mutant shows over 1200fold decreased both catalytic and transient-state reduction constants for 4-methoxybenzyl alcohol, as well as a strong decrease in the alcohol affinity compared to the wild-type enzyme); H546A (site-directed mutagenesis, the mutant shows over 35fold decreased both catalytic and transient-state reduction constants for 4-methoxybenzyl alcohol, as well as a strong decrease in the alcohol affinity compared to the wild-type enzyme); H546S (site-directed mutagenesis, the mutant shows decreased both catalytic and transient-state reduction constants for 4-methoxybenzyl alcohol, as well as a strong decrease in the alcohol affinity compared to the wild-type enzyme)
pH optimum: 6 (assay at)
Temperature optimum: 25 °C (assay at)
Cloning: gene aao
Names used: AAO

Hernandez-Ortega, A.; Lucas, F.; Ferreira, P.; Medina, M.; Guallar, V.; Martinez, A.T. Role of active site histidines in the two half-reactions of the aryl-alcohol oxidase catalytic cycle (2012), Biochemistry, 51, 6595-6608.
Organisms: Pleurotus eryngii
Protein: aao (O94219)
Reaction and mechanism: an aromatic primary alcohol + O2 = an aromatic aldehyde + H2O2 (two conserved histidine residues, His502 and His546, are involved in catalysis and play roles in the two half-reactions, with a stronger histidine involvement in the reductive than in the oxidative half-reaction. His502 is the catalytic base in the AAO reductive half-reaction. The His502 proton transfer does not limit the oxidative half-reaction, stereoselective hydride transfer. Quantum mechanical/molecular mechanical study, mutational analysis, and computational simulations, detailed overview)
Natural substrates and products: 4-methoxybenzyl alcohol + O2 -> 4-methoxybenzaldehyde + H2O2 (i.e. 4-anisyl alcohol)
Cofactors: FAD (changes in the flavin redox state during catalysis, overview)
KM: Michaelis-Menten steady-state and transient-state kinetics of overall and half-reactions of wild-type and mutant enzymes by (anaerobic) stopped-flow spectrophotometry, changes in the flavin redox state, detailed overview; 0.049 mM for 4-methoxybenzyl alcohol (pH 6.0, 25°C, wild-type enzyme); 0.31 mM for 4-methoxybenzyl alcohol (pH 6.0, 25°C, mutant H546A); 1.16 mM for 4-methoxybenzyl alcohol (pH 6.0, 25°C, mutant H546S); 1.289 mM for 4-methoxybenzyl alcohol (pH 6.0, 25°C, mutant H502S); 3.82 mM for 4-methoxybenzyl alcohol (pH 6.0, 25°C, mutant H502A)
kcat: 0.069 s-1 for 4-methoxybenzyl alcohol (pH 6.0, 25°C, mutant H502S); 0.072 s-1 for 4-methoxybenzyl alcohol (pH 6.0, 25°C, mutant H502A); 3.5 s-1 for 4-methoxybenzyl alcohol (pH 6.0, 25°C, mutant H546A); 17 s-1 for 4-methoxybenzyl alcohol (pH 6.0, 25°C, mutant H546S); 197 s-1 for 4-methoxybenzyl alcohol (pH 6.0, 25°C, wild-type enzyme)
kcat/KM: 0.019 mM-1 s-1 for 4-methoxybenzyl alcohol (pH 6.0, 25°C, mutant H502S); 0.054 mM-1 s-1 for 4-methoxybenzyl alcohol (pH 6.0, 25°C, mutant H502A); 3 mM-1 s-1 for 4-methoxybenzyl alcohol (pH 6.0, 25°C, mutant H546S); 53 mM-1 s-1 for 4-methoxybenzyl alcohol (pH 6.0, 25°C, mutant H546A); 3980 mM-1 s-1 for 4-methoxybenzyl alcohol (pH 6.0, 25°C, wild-type enzyme)
Function: evolution (the enzyme belongs to the glucosemethanolcholine oxidase superfamily); physiological function (the flavoenzyme aryl-alcohol oxidase is involved in lignin degradation)
Localisation: extracellular
Variants: H502A (site-directed mutagenesis, the mutant shows over 1800fold decreased both catalytic and transient-state reduction constants for 4-methoxybenzyl alcohol, as well as a strong decrease in the alcohol affinity, compared to the wild-type enzyme); H502S (site-directed mutagenesis, the mutant shows over 1200fold decreased both catalytic and transient-state reduction constants for 4-methoxybenzyl alcohol, as well as a strong decrease in the alcohol affinity compared to the wild-type enzyme); H546A (site-directed mutagenesis, the mutant shows over 35fold decreased both catalytic and transient-state reduction constants for 4-methoxybenzyl alcohol, as well as a strong decrease in the alcohol affinity compared to the wild-type enzyme); H546S (site-directed mutagenesis, the mutant shows decreased both catalytic and transient-state reduction constants for 4-methoxybenzyl alcohol, as well as a strong decrease in the alcohol affinity compared to the wild-type enzyme)
pH optimum: 6 (assay at)
pH range: 3-9 (pH-dependencies of wild-type and mutant enzymes, overview)
Temperature optimum: 25 °C (assay at)
Cloning: gene aao, expression of wild-type and mutant emzymes in Escherichia coli
Purification: recombinant wild-type and mutant emzymes from Escherichia coli to homogeneity
Names used: AAO

Tamboli, D.; Telke, A.; Dawkar, V.; Jadhav, S.; Govindwar, S. Purification and characterization of bacterial aryl alcohol oxidase from Sphingobacterium sp. ATM and its uses in textile dye decolorization (2011), Biotechnol. Bioprocess Eng., 16, 661-668.
Organisms: Sphingobacterium sp., Sphingobacterium sp. ATM
Natural substrates and products: 4-methoxybenzyl alcohol + O2 -> 4-methoxybenzaldehyde + H2O2 (i.e. 4-anisyl alcohol) [Sphingobacterium sp., Sphingobacterium sp. ATM]; benzyl alcohol + O2 -> benzaldehyde + H2O2 [Sphingobacterium sp., Sphingobacterium sp. ATM]; n-propanol + O2 -> propionaldehyde + H2O2 [Sphingobacterium sp., Sphingobacterium sp. ATM]; veratryl alcohol + O2 -> veratraldehyde + H2O2 [Sphingobacterium sp.]
Substrates and products: Direct Red 5B + O2 -> 3-diazenyl-7-[(phenylcarbonyl)amino]naphthalene-2-sulfonic acid + H2O2 (degradation, dye decolorizing; product: product identification by GC-MS analysis) [Sphingobacterium sp.]; ethanol + O2 -> acetaldehyde + H2O2 (low activity) [Sphingobacterium sp., Sphingobacterium sp. ATM]; substrate specificity, overview. No activity with caffeic acid [Sphingobacterium sp., Sphingobacterium sp. ATM]
Cofactors: FAD [Sphingobacterium sp.]
Inhibitors (-): CaCl2 (15% inhibition at 0.5 mM) [Sphingobacterium sp.]; dithiothreitol (7% inhibition at 0.5 mM) [Sphingobacterium sp.]; EDTA (24% inhibition at 0.5 mM) [Sphingobacterium sp.]; L-cysteine (20% inhibition at 0.5 mM) [Sphingobacterium sp.]; MgCl2 (16% inhibition at 0.5 mM) [Sphingobacterium sp.]; MnCl2 (14% inhibition at 0.5 mM) [Sphingobacterium sp.]; no inhibition by CuSO4 at 0.5 mM [Sphingobacterium sp.]; Sodium azide (mixed competitive inhibition, 90% inhibition at 0.5 mM) [Sphingobacterium sp.]; ZnSO4 (8% inhibition at 0.5 mM) [Sphingobacterium sp.]
KM: 1.162 mM for veratryl alcohol (pH 3.0, 40°C) [Sphingobacterium sp.]
Specific activity: 21.75 µmol/min/mg (purified native enzyme, pH 3.0, 40°C) [Sphingobacterium sp.]
Subunits: x * 71000, SDS-PAGE [Sphingobacterium sp.]
Molecular weight: 71000 Da (x * 71000, SDS-PAGE) [Sphingobacterium sp.]
pH optimum: 3 [Sphingobacterium sp.]
Temperature optimum: 40 °C [Sphingobacterium sp.]
Purification: native enzyme 24.4fold to homogeneity by anion exchange chromatography and gel filtration [Sphingobacterium sp.]
Names used: AAO [Sphingobacterium sp.]

Hernandez-Ortega, A.; Ferreira, P.; Merino, P.; Medina, M.; Guallar, V.; Martinez, A.T. Stereoselective hydride transfer by aryl-alcohol oxidase, a member of the GMC superfamily (2012), ChemBioChem, 13, 427-435.
Organisms: Pleurotus eryngii
Protein: aao (O94219)
Reaction and mechanism: an aromatic primary alcohol + O2 = an aromatic aldehyde + H2O2 (oxidation mechanism by AAO, overview)
Natural substrates and products: (R,S)-4-methoxybenzyl alcohol + O2 -> 1-(4-methoxyphenyl)ethanol + H2O2 (over 98% excess of the R enantiomer after treatment of racemic 1-(4-methoxyphenyl)ethanol, the hydride transfer is highly stereoselective); 4-methoxybenzyl alcohol + O2 -> 4-methoxybenzaldehyde + H2O2
Substrates and products: (S)-1-(4-fluorophenyl)ethanol + O2 -> 1-(4-fluorophenyl)acetaldehyde + H2O2 (mutant F501A)
Cofactors: FAD
KM: steady state and transient state kinetic constants for alcohol and O2 of AAO oxidation of a deuterated and normal (alpha-protiated) 4-methoxybenzyl alcohol, solvent kinetic isotope effects, overview; 0.025 mM for 4-methoxybenzyl alcohol (substrate alpha-deuterated 4-methoxybenzyl alcohol, pH 6.0, 25°C); 0.049 mM for 4-methoxybenzyl alcohol (substrate 4-methoxybenzyl alcohol, pH 6.0, 25°C)
kcat: 25 s-1 for 4-methoxybenzyl alcohol (substrate alpha-deuterated 4-methoxybenzyl alcohol, pH 6.0, 25°C); 196 s-1 for 4-methoxybenzyl alcohol (substrate 4-methoxybenzyl alcohol, pH 6.0, 25°C)
kcat/KM: 1020 mM-1 s-1 for 4-methoxybenzyl alcohol (substrate alpha-deuterated 4-methoxybenzyl alcohol, pH 6.0, 25°C); 3980 mM-1 s-1 for 4-methoxybenzyl alcohol (substrate 4-methoxybenzyl alcohol, pH 6.0, 25°C)
Function: evolution (the enzyme belongs to the glucose methanol choline oxidase superfamily); docking of 4-methoxybenzyl alcohol at the buried crystal active site, and quantum mechanical/molecular mechanical study, overview; physiological function (the enzyme provides H2O2 to ligninolytic peroxidases)
Variants: F501A (the AAO preference for (S)-1-(4-fluorophenyl)ethanol is increased threefold when the bulky side chain of Phe501 is removed in the F501A variant, which shows a stereoselectivity S/R ratio of 66:1 for this secondary alcohol)
pH optimum: 6 (assay at)
Temperature optimum: 25 °C (assay at)
Names used: AAO

Hernandez-Ortega, A.; Lucas, F.; Ferreira, P.; Medina, M.; Guallar, V.; Martinez, A.T. Modulating O2 reactivity in a fungal flavoenzyme: involvement of aryl-alcohol oxidase Phe-501 contiguous to catalytic histidine (2011), J. Biol. Chem., 286, 41105-41114.
Organisms: Pleurotus eryngii
Protein: aao (O94219)
Natural substrates and products: 4-methoxybenzyl alcohol + O2 -> 4-methoxybenzaldehyde + H2O2
Cofactors: FAD
KM: steady-state and transient kinetics of overall reaction, and oxidative and reductive half-reactions, overview; 0.017 mM for 4-methoxybenzyl alcohol (pH 6.0, 25°C, mutant F501Y, overall reaction); 0.029 mM for 4-methoxybenzyl alcohol (pH 6.0, 25°C, wild-type enzyme, overall reaction); 0.046 mM for 4-methoxybenzyl alcohol (pH 6.0, 25°C, mutant F501W, oxidative half-reaction); 0.134 mM for 4-methoxybenzyl alcohol (pH 6.0, 25°C, wild-type enzyme, oxidative half-reaction); 0.167 mM for 4-methoxybenzyl alcohol (pH 6.0, 25°C, mutant F501A, overall reaction); 0.18 mM for 4-methoxybenzyl alcohol (pH 6.0, 25°C, mutant F501Y, oxidative half-reaction); 0.249 mM for 4-methoxybenzyl alcohol (pH 6.0, 25°C, mutant F501W, overall reaction); 3.6 mM for 4-methoxybenzyl alcohol (pH 6.0, 25°C, mutant F501A, oxidative half-reaction)
kcat: 40 s-1 for 4-methoxybenzyl alcohol (pH 6.0, 25°C, mutant F501A, overall reaction); 64 s-1 for 4-methoxybenzyl alcohol (pH 6.0, 25°C, mutant F501W, overall reaction); 87 s-1 for 4-methoxybenzyl alcohol (pH 6.0, 25°C, mutant F501Y, overall reaction); 105 s-1 for 4-methoxybenzyl alcohol (pH 6.0, 25°C, wild-type enzyme, overall reaction)
kcat/KM: 11 mM-1 s-1 for 4-methoxybenzyl alcohol (pH 6.0, 25°C, mutant F501A, oxidative half-reaction); 240 mM-1 s-1 for 4-methoxybenzyl alcohol (pH 6.0, 25°C, mutant F501A, overall reaction); 257 mM-1 s-1 for 4-methoxybenzyl alcohol (pH 6.0, 25°C, mutant F501W, overall reaction); 483 mM-1 s-1 for 4-methoxybenzyl alcohol (pH 6.0, 25°C, mutant F501Y, oxidative half-reaction); 784 mM-1 s-1 for 4-methoxybenzyl alcohol (pH 6.0, 25°C, wild-type enzyme, oxidative half-reaction); 1390 mM-1 s-1 for 4-methoxybenzyl alcohol (pH 6.0, 25°C, mutant F501W, oxidative half-reaction); 3620 mM-1 s-1 for 4-methoxybenzyl alcohol (pH 6.0, 25°C, wild-type enzyme, overall reaction); 5120 mM-1 s-1 for 4-methoxybenzyl alcohol (pH 6.0, 25°C, mutant F501Y, overall reaction)
Function: AAO shows a buried active site connected to the solvent by a hydrophobic funnel-shaped channel, with Phe501 and two other aromatic residues forming a narrow bottleneck that prevents the direct access of alcohol substrates, while O2 has access to the active site following this channel. The side chain of Phe501, contiguous to the catalytic His502 in AAO, helps to position O2 at an adequate distance from flavin C4a (and His502Nepsilon). Phe501 substitution with a bulkier tryptophan residue results in an increase in theO2 reactivity of this flavoenzyme, free diffusion simulations of O2 inside the active-site cavity of AAO, the O2 reactivity of AAO decreases when the access channel is enlarged and increases when it is constricted by introducing a tryptophan residue, overview; physiological function (aryl-alcohol oxidase is a flavoenzyme responsible for activation of O2 to H2O2 in fungal degradation of lignin)
Variants: F501A (site-directed mutagenesis, the mutant shows strongly reduced O2 reactivity compared to the wild-type enzyme); F501W (site-directed mutagenesis, the mutant shows a twofold increase in O2 reactivity compared to the wild-type enzyme)
pH optimum: 6 (assay at)
Temperature optimum: 25 °C (assay at)
Names used: AAO

Chakraborty, M.; Goel, M.; Chinnadayyala, S.R.; Dahiya, U.R.; Ghosh, S.S.; Goswami, P. Molecular characterization and expression of a novel alcohol oxidase from Aspergillus terreus MTCC6324 (2014), PLoS ONE, 9, e95368.
Organisms: Aspergillus terreus, Aspergillus terreus MTCC6324
Protein: AOx (I7FDJ2) [Aspergillus terreus, Aspergillus terreus MTCC6324]
Substrates and products: 3,4-dimethoxybenzyl alcohol + O2 -> 3,4-dimethoxybenzaldehyde + H2O2 (i.e. veratryl alcohol) [Aspergillus terreus, Aspergillus terreus MTCC6324]; 3-methoxybenzyl alcohol + O2 -> 3-methoxybenzaldehyde + H2O2 (i.e. 3-anisyl alcohol) [Aspergillus terreus, Aspergillus terreus MTCC6324]; 4-methoxybenzyl alcohol + O2 -> 4-methoxybenzaldehyde + H2O2 (i.e. 4-anisyl alcohol, best substrate) [Aspergillus terreus, Aspergillus terreus MTCC6324]; benzyl alcohol + O2 -> benzaldehyde + H2O2 (poorest substrate) [Aspergillus terreus, Aspergillus terreus MTCC6324]
Cofactors: FAD (required for activity) [Aspergillus terreus]
KM: 1.08 mM for 4-methoxybenzyl alcohol (recombinant enzyme, at pH 6.0 and 30°C) [Aspergillus terreus]; 2.88 mM for 3,4-dimethoxybenzyl alcohol (recombinant enzyme, at pH 6.0 and 30°C) [Aspergillus terreus]; 4.91 mM for 3-Methoxybenzyl alcohol (recombinant enzyme, at pH 6.0 and 30°C) [Aspergillus terreus]; 10.8 mM for benzyl alcohol (recombinant enzyme, at pH 6.0 and 30°C) [Aspergillus terreus]
kcat: 2.2 s-1 for benzyl alcohol (recombinant enzyme, at pH 6.0 and 30°C) [Aspergillus terreus]; 105.7 s-1 for 3,4-dimethoxybenzyl alcohol (recombinant enzyme, at pH 6.0 and 30°C) [Aspergillus terreus]; 115.4 s-1 for 3-Methoxybenzyl alcohol (recombinant enzyme, at pH 6.0 and 30°C) [Aspergillus terreus]; 140.9 s-1 for 4-methoxybenzyl alcohol (recombinant enzyme, at pH 6.0 and 30°C) [Aspergillus terreus]
kcat/KM: 0.2 mM-1 s-1 for benzyl alcohol (recombinant enzyme, at pH 6.0 and 30°C) [Aspergillus terreus]; 23.5 mM-1 s-1 for 3-Methoxybenzyl alcohol (recombinant enzyme, at pH 6.0 and 30°C) [Aspergillus terreus]; 39.7 mM-1 s-1 for 3,4-dimethoxybenzyl alcohol (recombinant enzyme, at pH 6.0 and 30°C) [Aspergillus terreus]; 130.5 mM-1 s-1 for 4-methoxybenzyl alcohol (at pH 6.0 and 30°C) [Aspergillus terreus]
Localisation: microsome [Aspergillus terreus]
Subunits: x * 76000, SDS-PAGE [Aspergillus terreus]; x * 74614, MALDI-TOF mass spectrometry [Aspergillus terreus]
Molecular weight: 74000 Da [Aspergillus terreus]
pH optimum: 6 [Aspergillus terreus]
Temperature optimum: 30 °C [Aspergillus terreus]
pI: 6.5 (isoelectric focusing) [Aspergillus terreus]
pH stability: 6-9 (the recombinant enzyme demonstrates partial pH stability in range from pH 6.0 to pH 9.0 after 1 h) [Aspergillus terreus]
Thermal stability: 30-70 °C (the enzyme is stable up to 30°C and the stability is greatly reduced at 40°C (50% inactivation) and leads to 100% inactivation after 5 min at 70°C) [Aspergillus terreus]
Cloning: expressed in Escherichia coli BL21(DE3) cells [Aspergillus terreus]
Purification: nickel Sepharose 6 column chromatography [Aspergillus terreus]
Names used: alcohol: O2 oxidoreductase [Aspergillus terreus]; AOX [Aspergillus terreus]

Vina-Gonzalez, J.; Gonzalez-Perez, D.; Ferreira, P.; Martinez, A.T.; Alcalde, M. Focused directed evolution of aryl-alcohol oxidase in Saccharomyces cerevisiae by using chimeric signal peptides (2015), Appl. Environ. Microbiol., 81, 6451-6462 .
Organisms: Pleurotus eryngii
Substrates and products: 2,4-hexadien-1-ol + O2 -> 2,4-hexandienal + H2O2; 4-methoxybenzyl alcohol + O2 -> 4-methoxybenzaldehyde + H2O2; benzyl alcohol + O2 -> benzaldehyde + H2O2; the enzyme shows a broad substrate specificity and highly stereoselective reaction mechanism. Assay method using ABTS [2,2'-azinobis(3-ethylbenzthiazolinesulfonic acid)]/horseradish peroxidase; veratryl alcohol + O2 -> veratrylaldehyde + H2O2
Cofactors: FAD
KM: Michaelis-Menten kinetics; 0.034 mM for 4-methoxybenzyl alcohol (recombinant H91N FX7 mutant, pH 6.0, 24°C); 0.035 mM for 4-methoxybenzyl alcohol (recombinant wild-type enzyme, pH 6.0, 24°C); 0.059 mM for 2,4-hexadien-1-ol (recombinant H91N FX7 mutant, pH 6.0, 24°C); 0.087 mM for 2,4-hexadien-1-ol (recombinant wild-type enzyme, pH 6.0, 24°C); 0.388 mM for benzyl alcohol (recombinant H91N FX7 mutant, pH 6.0, 24°C); 0.504 mM for benzyl alcohol (recombinant wild-type enzyme, pH 6.0, 24°C); 0.51 mM for veratryl alcohol (recombinant H91N FX7 mutant, pH 6.0, 24°C); 0.77 mM for veratryl alcohol (recombinant wild-type enzyme, pH 6.0, 24°C)
kcat: 2-8 s-1 for veratryl alcohol (recombinant H91N FX7 mutant, pH 6.0, 24°C); 19 s-1 for benzyl alcohol (recombinant H91N FX7 mutant, pH 6.0, 24°C); 22 s-1 for benzyl alcohol (recombinant wild-type enzyme, pH 6.0, 24°C); 52 s-1 for 2,4-hexadien-1-ol (recombinant H91N FX7 mutant, pH 6.0, 24°C); 54 s-1 for 4-methoxybenzyl alcohol (recombinant H91N FX7 mutant, pH 6.0, 24°C); 66 s-1 for veratryl alcohol (recombinant wild-type enzyme, pH 6.0, 24°C); 105 s-1 for 4-methoxybenzyl alcohol (recombinant wild-type enzyme, pH 6.0, 24°C); 136 s-1 for 2,4-hexadien-1-ol (recombinant wild-type enzyme, pH 6.0, 24°C)
kcat/KM: 28 mM-1 s-1 for veratryl alcohol (recombinant wild-type enzyme, pH 6.0, 24°C); 36 mM-1 s-1 for veratryl alcohol (recombinant H91N FX7 mutant, pH 6.0, 24°C); 71 mM-1 s-1 for benzyl alcohol (recombinant H91N FX7 mutant, pH 6.0, 24°C); 131 mM-1 s-1 for benzyl alcohol (recombinant wild-type enzyme, pH 6.0, 24°C); 866 mM-1 s-1 for 2,4-hexadien-1-ol (recombinant H91N FX7 mutant, pH 6.0, 24°C); 1555 mM-1 s-1 for 2,4-hexadien-1-ol (recombinant wild-type enzyme, pH 6.0, 24°C); 1562 mM-1 s-1 for 4-methoxybenzyl alcohol (recombinant H91N FX7 mutant, pH 6.0, 24°C); 2979 mM-1 s-1 for 4-methoxybenzyl alcohol (recombinant wild-type enzyme, pH 6.0, 24°C)
Specific activity: 24 µmol/min/mg (purified recombinant H91N FX7 mutant, pH 6.0, 24°C); 74 µmol/min/mg (purified recombinant wild-type enzyme, pH 6.0, 24°C)
Function: residue 91 lies in the flavin attachment loop motif, and it is a highly conserved residue in all members of the GMC superfamily as Asn91, except for Pleurotus eryngii and Pleurotus pulmonarius AAO; physiological function (aryl-alcohol oxidase (AAO) is an extracellular flavoprotein that supplies ligninolytic peroxidases with H2O2 during natural wood decay)
Localisation: extracellular
Variants: H91N (random mutageneis, the FX7 mutant (harboring the H91N mutation) shows a dramatic 96fold improvement in total activity with secretion levels of 2 mg/liter. Analysis of the N-terminal sequence of the FX7 variant confirms the correct processing of the prealphaproK hybrid peptide by the KEX2 protease. FX7 shows higher stability in terms of pH and temperature, whereas the pH activity profiles and the kinetic parameters are maintained. The Asn91 lies in the flavin attachment loop motif, and it is a highly conserved residue in all members of the GMC superfamily, except for Pleurotus eryngii and Pleurotus pulmonarius AAO. FX7 mutant homology modeling using the crystal structure of the AAO from Pleurotus eryngii at a resolution of 2.55 A, PDB ID 3FIM, structure-function analysis); in vitro involution of the enzyme by restoring the consensus ancestor Asn91 promotes AAO expression and stability. The native signal sequence of AAO from Pleurotus eryngii is replaced by those of the mating alpha-factor and the K1 killer toxin, as well as different chimeras of both prepro-leaders in order to drive secretion in Saccharomyces cerevisiae strain BJ5465. The secretion of these mutant AAO constructs increase in the following descending order: preproalpha-AAO, prealphaproK-AAO, preKproalpha-AAO, preproK-AAO. The chimeric prealphaproK-AAO is subjected to focused-directed evolution with the aid of a dual screening assay based on the Fenton reaction. Random mutagenesis and DNA recombination is concentrated on two protein segments (Met[alpha1]-Val109 and Phe392-Gln566), and an array of improved variants is identified
Subunits: x * 61485, recombinant enzyme mutant H91N, mass spectrometry, x * 61847, recombinant wild-type enzyme, mass spectrometry, x * 61088, recombinant wild-type enzyme, sequence calculation, x * recombinant enzyme mutant H91N, sequence calculation, x * 65000, recombinant wild-type enzyme, SDS-PAGE, x * 120000, recombinant enzyme mutant H91N, SDS-PAGE
pH optimum: 5 (wild-type and mutant enzymes)
Temperature optimum: 24 °C (assay at)
pI: 3.9 (recombinant wild-type enzyme, isoelectric focusing); 4.3 (recombinant H91N FX7 mutant, isoelectric focusing)
Thermal stability: 47.5 °C (T50 of recombinant wild-type enzyme); 64.3 °C (T50 of recombinant mutant H91N)
Cloning: gene aao, recombinant expression of wild-type and mutant enzymes in Saccharomyces cerevisiae
Names used: AAO

Couturier, M.; Mathieu, Y.; Li, A.; Navarro, D.; Drula, E.; Haon, M.; Grisel, S.; Ludwig, R.; Berrin, J.G. Characterization of a new aryl-alcohol oxidase secreted by the phytopathogenic fungus Ustilago maydis (2016), Appl. Microbiol. Biotechnol., 100, 697-706 .
Organisms: Ustilago maydis
Protein: strains BRFM 1093 and 521/FGSC 9021
Substrates and products: 2,4-dimethoxybenzyl alcohol + O2 -> 2,4-dimethoxybenzaldehyde + H2O2; 2,4-hexadien-1-ol + O2 -> ? + H2O2; 4-hydroxybenzyl alcohol + O2 -> 4-hydroxybenzaldehyde + H2O2; 4-methoxybenzyl alcohol + O2 -> 4-methoxybenzaldehyde + H2O2; anisyl alcohol + O2 -> anisaldehyde + H2O2 (best substrate); benzyl alcohol + O2 -> benzaldehyde + H2O2; cinnamyl alcohol + O2 -> cinnamaldehyde + H2O2; the enzyme is able to oxidize several aromatic alcohols. Of the tested aryl-alcohols, the highest oxidation rate is obtained with 4-anisyl alcohol. Oxygen, 1,4-benzoquinone, and 2,6-dichloroindophenol can serve as electron acceptors. Assay method using ABTS [2,2'-azinobis(3-ethylbenzthiazolinesulfonic acid)]/horseradish peroxidase. The enzyme shows no activity as a GMC oxidoreductase; veratryl alcohol + O2 -> veratrylaldehyde + H2O2 (i.e. 3,4-dimethoxybenzyl alcohol)
Cofactors: FAD
Inhibitors (-): 4-Hydroxybenzyl alcohol (shows substrate inhibition at higher concentration); anisyl alcohol (shows substrate inhibition at higher concentration); cinnamyl alcohol (shows substrate inhibition at higher concentration)
KM: Michaelis-Menten kinetics; 0.0048 mM for anisyl alcohol (pH 6.0, 30°C); 0.015 mM for 2,4-hexadien-1-ol (pH 6.0, 30°C); 0.035 mM for cinnamyl alcohol (pH 6.0, 30°C); 0.042 mM for 4-Hydroxybenzyl alcohol (pH 6.0, 30°C); 0.12 mM for veratryl alcohol (pH 6.0, 30°C); 1.82 mM for 2,4-Dimethoxybenzyl alcohol (pH 6.0, 30°C)
kcat: 30 s-1 for 2,4-Dimethoxybenzyl alcohol (pH 6.0, 30°C); 45 s-1 for anisyl alcohol (pH 6.0, 30°C); 53 s-1 for veratryl alcohol (pH 6.0, 30°C); 64 s-1 for 2,4-hexadien-1-ol (pH 6.0, 30°C); 75 s-1 for 4-Hydroxybenzyl alcohol (pH 6.0, 30°C); 88 s-1 for cinnamyl alcohol (pH 6.0, 30°C)
kcat/KM: 16.5 mM-1 s-1 for 2,4-Dimethoxybenzyl alcohol (pH 6.0, 30°C); 440 mM-1 s-1 for veratryl alcohol (pH 6.0, 30°C); 1790 mM-1 s-1 for 4-Hydroxybenzyl alcohol (pH 6.0, 30°C); 2510 mM-1 s-1 for cinnamyl alcohol (pH 6.0, 30°C); 4270 mM-1 s-1 for 2,4-hexadien-1-ol (pH 6.0, 30°C); 9380 mM-1 s-1 for anisyl alcohol (pH 6.0, 30°C)
Function: evolution (the enzyme belongs to the AA3_2 subfamily, phylogenetic analysis); enzyme homology structure modeling; physiological function (the aryl-alcohol oxidase acts on the lignin fraction in biomass)
Localisation: extracellular (the enzyme is secreted)
Source tissue: Ustilago maydis grown on maize
Post-translational modification: the enzyme contains no putative N/O-glycosylation sites
Subunits: enzyme homology structure modeling
pH optimum: 6 (assay at)
Temperature optimum: 30 °C (assay at)
Cloning: phylogenetic analysis, recombinant expression in Pichia pastoris
Names used: AAO; um04044

Galperin, I.; Javeed, A.; Luig, H.; Lochnit, G.; Ruehl, M. An aryl-alcohol oxidase of Pleurotus sapidus heterologous expression, characterization, and application in a 2-enzyme system (2016), Appl. Microbiol. Biotechnol., 100, 8021-8030 .
Organisms: Pleurotus sapidus, Pleurotus sapidus DSM 8266
Protein: A0A145Y386 [Pleurotus sapidus, Pleurotus sapidus DSM 8266]
Substrates and products: anisyl alcohol + O2 -> anisaldehyde + H2O2 (best substrate) [Pleurotus sapidus, Pleurotus sapidus DSM 8266]; benzyl alcohol + O2 -> benzaldehyde + H2O2 [Pleurotus sapidus, Pleurotus sapidus DSM 8266]; a two-enzyme system comprising a dye decolorizing peroxidase (DyP, EC 1.11.1.19) from Mycetinis scorodonius and the Pleurotus sapidus AAO enzyme is successfully employed to bleach the anthraquinone dye Reactive Blue 5. The aryl-alcohol oxidase provides the required H2O2. Addition of H2O2 instead of enzyme AAO leads to a faster degradation by the DyP enzyme in the first 4 min, but remains static afterwards for the rest of the incubation time [Pleurotus sapidus, Pleurotus sapidus DSM 8266]; veratryl alcohol + O2 -> veratrylaldehyde + H2O2 [Pleurotus sapidus, Pleurotus sapidus DSM 8266]
Cofactors: FAD [Pleurotus sapidus]
KM: Michaelis-Menten kinetics [Pleurotus sapidus]; 0.059 mM for anisyl alcohol (pH 6.0, 30°C) [Pleurotus sapidus]; 0.529 mM for veratryl alcohol (pH 6.0, 30°C) [Pleurotus sapidus]; 0.784 mM for benzyl alcohol (pH 6.0, 30°C) [Pleurotus sapidus]
kcat: 38 s-1 for benzyl alcohol (pH 6.0, 30°C) [Pleurotus sapidus]; 70 s-1 for veratryl alcohol (pH 6.0, 30°C) [Pleurotus sapidus]; 203 s-1 for anisyl alcohol (pH 6.0, 30°C) [Pleurotus sapidus]
kcat/KM: 48 mM-1 s-1 for benzyl alcohol (pH 6.0, 30°C) [Pleurotus sapidus]; 132 mM-1 s-1 for veratryl alcohol (pH 6.0, 30°C) [Pleurotus sapidus]; 3466 mM-1 s-1 for anisyl alcohol (pH 6.0, 30°C) [Pleurotus sapidus]
Specific activity: 88.1 µmol/min/mg (purified recombinant enzyme, pH 6.0, 30°C) [Pleurotus sapidus]
Localisation: extracellular (the enzyme posseses a signal peptide, and it is secreted) [Pleurotus sapidus]
Variants: a two-enzyme system comprising a dye decolorizing peroxidase (DyP) from Mycetinis scorodonius and the Pleurotus sapidus AAO enzyme is successfully employed to bleach the anthraquinone dye Reactive Blue 5 [Pleurotus sapidus]
Subunits: x * 64000, about, sequence calculation [Pleurotus sapidus]; the enzyme in SDS-PAGE gives several bands of 73, 65, 58, 47.5, and 20 kDa, peptide mapping, overview [Pleurotus sapidus]
Molecular weight: 65000 Da (native deglycosylated enzyme) [Pleurotus sapidus]; 73000 Da (native glycosylated enzyme) [Pleurotus sapidus]
pH optimum: 5 [Pleurotus sapidus]
pH range: 3-7 (the enzyme shows more than 90% of maximal activity, measured at pH 5.0, in the pH range between pH 4 and pH 6 and more than 80% between pH 3 and pH 7) [Pleurotus sapidus]
Temperature optimum: 60 °C [Pleurotus sapidus]
pI: 4.2 (isoelectric focusing) [Pleurotus sapidus]; 4.85 (sequence calculation) [Pleurotus sapidus]
Thermal stability: 37-50 °C (the enzyme loses 86% of its activity after 12 min at 50°C, while it remains stable at 37°C for more than 20 min and retains about 90% of its activity after 1 h) [Pleurotus sapidus]
Cloning: gene aao, subcloning in Saccharomyces cerevisiae strain RH1385 for the plasmid construction via homologous recombination, heterologous recombinant expression in Coprinopsis cinerea strain FA2222 under control of the promotor of the glyceraldehyde-3-phosphate dehydrogenase gene 2 (gpdII) of the button mushroom Agaricus bisporus, and enzyme secretion to the culture medium. It might be that Coprinopsis cinerea does not provide the needed signal peptidase required for cleavage of the Pleurotus sapidus AAO signal peptide [Pleurotus sapidus]
Purification: recombinant enzyme, expressed and secreted from Coprinopsis cinerea strain FA2222, 72fold from culture supernatant by cross-flow filtration, anion exchange chromatography, and two different steps of gel filtration [Pleurotus sapidus]
Application: a two-enzyme system comprising a dye decolorizing peroxidase (DyP, EC 1.11.1.19) from Mycetinis scorodonius and the Pleurotus sapidus AAO enzyme is successfully employed to bleach the anthraquinone dye Reactive Blue 5. The aryl-alcohol oxidase provides the required H2O2 [Pleurotus sapidus]
Names used: AAO [Pleurotus sapidus]

Feldman, D.; Kowbel, D.J.; Glass, N.L.; Yarden, O.; Hadar, Y. Detoxification of 5-hydroxymethylfurfural by the Pleurotus ostreatus lignolytic enzymes aryl alcohol oxidase and dehydrogenase (2015), Biotechnol. Biofuels, 8, 63 .
Organisms: Pleurotus ostreatus, Pleurotus ostreatus PC9
Protein: E5CZV8 (cf. EC 1.1.3.47) [Pleurotus ostreatus]
Substrates and products: 5-hydroxymethylfurfural + O2 -> 2,5-furandicarboxylic acid + ? [Pleurotus ostreatus, Pleurotus ostreatus PC9]; veratryl alcohol + O2 -> veratraldehyde + H2O2 [Pleurotus ostreatus, Pleurotus ostreatus PC9]
Function: physiological function (Pleurotus ostreatus is capable to metabolize and detoxify 5-hydroxymethylfurfural at 30 mM within 48 h, converting it into 2,5-bis-hydroxymethylfuran and 2,5-furandicarboxylic acid. Two enzymes groups, which belong to the ligninolytic system, aryl-alcohol oxidases and a dehydrogenase, are involved in this process. 5-Hydroxymethylfurfural induces the transcription and production of these enzymes, accompanied by an increase in activity levels) [Pleurotus ostreatus]
Expression: up-regulated (expression is induced in presence of 5-hydroxymethylfurfural) [Pleurotus ostreatus]
Localisation: extracellular [Pleurotus ostreatus]
Subunits: x * 75000, SDS-PAGE [Pleurotus ostreatus]